HOXD13: innate immunity interactions
Curated in InnateDB. Organism: Homo sapiens.

HOXD13 interacts with CREB1 (physical association; HOXD13 dna). chromatin immunoprecipitation array, lymphocyte, chronic myeloid leukemia cell line, PMID 18160048
LYL1 interacts with HOXD13 (physical association; HOXD13 dna). chromatin immunoprecipitation array, lymphocyte, chronic myeloid leukemia cell line, PMID 18160048